# ELL (elongation factor for RNA polymerase II)

Organism: Homo sapiens
Source: OmniPath curated transcription factor targets

Targets, with the resources that list them (4):
- E2F1 (E2F transcription factor 1): TRRUST; PMID 24344198
- MDM2 (MDM2 proto-oncogene): TRRUST; PMID 15851483
- BAX (BCL2 associated X, apoptosis regulator): TRRUST; PMID 15851483
- CDKN1A (cyclin dependent kinase inhibitor 1A): TRRUST; PMID 15851483
